Kinetic measurements of one enzymatic reaction
Nicotiana tabacum: 5-epiaristolochene 1,3-dihydroxylase (EC 1.14.14.149), CYP71D20 (Q94FM7). Source: Kinetic and Molecular Analysis of 5-Epiaristolochene 1,3-Dihydroxylase, a Cytochrome P450 Enzyme Catalyzing Successive Hydroxylations of Sesquiterpenes (PMID 15522862).
  forward direction; rate law Michaelis-Menten; recombinant; pH 7.5, 30 °C; kcat/Km(5-Epiaristolochene) 2.57e+04 M^-1 s^-1, concentration(NADPH) 0 to 0.0024 M, kcat 0.493 ± 0.039 s^-1, Km(5-Epiaristolochene) 1.918e-05 ± 2.9e-06 M, Km(NADPH) 6.1e-05 ± 5e-06 M, concentration(5-Epiaristolochene) 2e-06 to 0.0001 M
  forward direction

Reaction: 2 H+ + 2 NADPH + 2 O2 + 5-Epiaristolochene <-> 2 H2O + 2 NADP+ + Capsidiol (SABIO-RK)